Possible Homo sapiens genes, matched automatically to the figure's text: F2R, FGF10, TEAD4, TIMP3, F3, PDGFB, PIK3R1, EDN1, PPARG, KDR, FAS, PTPRM, GATA2, VEGFA, CITED2, RB1, LGALS3, SERPINE1, C3, AHR, TMOD1, APOE, EFNA1, NRP1, B4GALT1, ACVRL1, TGFBR3, SOX17, F11R, MAP3K6, ENG, BMPR2, KLF2, GUCA2A, BMP2, ILK, CXCR2, HBEGF, ADRB1, BATF, CREB3, HCLS1, CCR4, FOS, ITGB2, JUND, SOCS3, PTPRE, PRKCE, BCR, CSF2RB, EGFR, PDE4DIP, CSF3R, ORC6, TUBA1B, THBS1, CDC7, ATM, DBF4, NME2, RRN3, ORC2, CHEK2, E2F3, CHEK1, HMGB2, SET, NFYB, GMNN, APEX1, HMGB1, BLM, L3MBTL2, PCNA, ECT2, CBX3, MDC1, CDK2, BRCA2, XRCC6, EZH2, SF3B3, BUB1, TRIM28, HELLS, CDC20, PBK, EHMT1, PMF1, SMARCC1, CBX2, MYEF2, DEK, CENPE

Caption: (A) mRNAs encoding TF/SMs that increased from E17.5 were functionally enriched in regulation of angiogenesis. Vegfa was identified as an important regulatory hub. (B) mRNAs encoding TF/SMs regulating angiogenesis were highly correlated with Vegfa expression (Pearson's correlation coefficients r>0.85). (C) TFSMs induced from E18.5 or later was functionally enriched in genes regulating immune/defense response, cell differentiation and phosphorylation. (D) Biological association networks of TF/SMs indicate that the JAK/STAT1 and AP-1 complexes form important hubs. Cytokine-cytokine receptor interaction was the most enriched signaling pathway at this gestational age. Genes/proteins are represented as nodes, and the biological relationships between two nodes are represented as an edge (line). Solid lines denote direct interactions and dotted lines indirect interactions between nodes. TFs are outlined in red. Cytokines and cytokine receptors are outlined in blue. TF/SMs decreasing from E17.5 to PN0 were functionally enriched in (E) cell cycle and (F) chromatin assembly/organization. In the proposed cell cycle related sub-network (E), Foxm1, Myc, Nfyb and Tfdp1 formed important TF-hubs (red nodes). The Plk1 signaling pathway was a highly enriched pathway (blue nodes). In the chromatin assembly and histone modification related sub-network (F), the high mobility group family, chromobox family, SWI/SNF family and mini-chromosome maintenance proteins formed important hubs (red nodes).
Paper: Transcriptional Programs Controlling Perinatal Lung Maturation. Yan Xu, et al. PLoS One. 2012;7(8):e37046. PMC3423373, F3
Pathway figure: Transcriptional Programs Controlling Perinatal Lung Maturation
